Decrease, Ovulation leads to Reduced, Reproductive Success
Key event relationship 687, AOP-Wiki
Upstream event: Decrease, Ovulation
Downstream event: Reduced, Reproductive Success

Part of:
- Cyclooxygenase inhibition leading to reproductive dysfunction (AOP 63)